[excited state blue fluorescent protein] (cpd42775) in ModelSEED biochemistry

Formed in:
- O2 + 3 Ca2+ + Oplophorus luciferin + apo-[aequorin] <=> CO2 + [excited state blue fluorescent protein] (rxn49653)
- Aequorin-dioxetanone <=> CO2 + [excited state blue fluorescent protein] (rxn53987)